Antidementia agent
KEGG drug group DG01968

[Class]
- Neuropsychiatric agent

[Members]
- Donepezil
- D07869  Donepezil (JAN/INN)  <JP>
- D00670  Donepezil hydrochloride (JP19/USP)  <JP/US>
- Rivastigmine
- D03822  Rivastigmine (JAN/USP/INN)  <JP/US>
- D02558  Rivastigmine tartrate  <US>
- Galantamine
- D04292  Galantamine (USAN/INN)
- D02173  Galantamine hydrobromide (JAN/USP)  <JP/US>
- Memantine
- D08174  Memantine (INN)
- D04905  Memantine hydrochloride (JAN/USP)  <JP/US>
- Anti-amyloid beta antibody
- D10541  Aducanumab (USAN); Aducanumab (genetical recombination) (JAN)
- D11678  Lecanemab (USAN); Lecanemab (genetical recombination) (JAN)  <JP/US>
- D11500  Donanemab (USAN/INN); Donanemab (genetical recombination) (JAN)  <JP/US>
- Benzgalantamine
- D12930  Benzgalantamine (USAN/INN)
- D12931  Benzgalantamine gluconate (USAN)  <US>
- D11387  Memantine and donepezil  <US>
